LPIN1: pathway-derived functional interactions
Reactome functional interaction network. Organism: Homo sapiens.

- LPIN1 is acted on by [catalysis] CCNB1, CDK1, CNEP1R1, CTDNEP1.
- LPIN1 is acted on by [expression control] EP300, FOS, SPI1.